The Chloroplast Maltose Exporter (MEX) Family (TC 2.A.84)
=========================================================

Transporter Classification Database family. Class 2: Electrochemical Potential-driven Transporters; subclass 2.A: Porters (uniporters, symporters, antiporters).

The MEX family includes just one functionally characterized protein in Arabidopsis thaliana, the MEX1 protein (Niittylä et al., 2004). It is synthesized as a precursor and processed to give the mature protein. The protein has 415 aas with an N-terminal hydrophilic domain of about 120 residues followed by the hydrophobic domain with 9-10 putative TMSs. It is essential for the conversion of starch to sucrose in Arabidopsis leaves at night and catalyzed the predominant route of carbohydrate export from chloroplasts at night. Members of the family are only found in plants (e.g., rice and potatoes). Mutants of A. thaliana lacking the MEX1 protein grow poorly and have a reduced chlorophyll content.

The reaction catalyzed by MEX1 is:

maltose (in the chloroplast) → maltose (cytoplasm).